Pathway: carnitine metabolism
Organism: Pseudomonas syringae pv. syringae (strain B728a)

Class: Amine and polyamine metabolism

Member: L-carnitine dehydrogenase, gene Psyr_2918, UniProt Q4ZSC0, EC 1.1.1.108
  carnitine + NAD(+) = 3-dehydrocarnitine + NADH + H(+) [RHEA:19265]
  Location: Cytoplasm
  Function: Catalyzes the NAD(+)-dependent oxidation of L-carnitine to 3-dehydrocarnitine.
  Evidence for the pathway: by sequence model
